Compound: Cyflumetofen
KEGG compound C18517

## Properties
  Formula: C24H24F3NO4
  Exact mass: 447.1657
  Mol weight: 447.45

## Classification
  Pesticides > Pesticides > Insecticides > Acaricides

## Cross-references
  CAS: 400882-07-7
  PubChem: 124489191
  ChEBI: 81798
